Pathway figure: Possible pathways for growth factor mediated tumorigenesis
Paper: Nonsmall Cell Lung Cancer Therapy: Insight into Multitargeted Small-Molecule Growth Factor Receptor Inhibitors. Mridul Roy, et al. Biomed Res Int. 2013;2013:964743. PMC3713357, F1
Automatic matches of the figure's words to Homo sapiens gene names (unchecked): CA1, PDK1, MTOR
Automatic matches of the figure's words to Mus musculus gene names (unchecked): ras, Pdk1, Mtor

Caption: Possible pathways for growth factor mediated tumorigenesis. Activation of receptor can lead to cell proliferation, survival, angiogenesis, and metastasis via four possible pathways; the phosphatidylinositol 3-kinase (PI3K)/Akt/mammalian target of rapamycin (mTOR) pathway, Ras/Raf/mitogen-activated protein kinase (MAPK) pathway, nitric oxide synthase (NOS), and prostaglandin (PG) involving phospholipase Cγ (PLCγ)/protein kinase C (PKC) pathway and signal transducer and activator of transcription (STAT) pathway.
